BioModels BIOMD0000000391: Arnold2011_Poolman2000_CalvinCycle_Starch

Organism: Viridiplantae
Publication: PMID 22001849
Annotated as: GO:0019253

This model is from the article:
A quantitative comparison of Calvin–Benson cycle models
Anne Arnold, Zoran Nikoloski Trends in Plant Science2011 Oct 14. 22001849,
Abstract:
The Calvin-Benson cycle (CBC) provides the precursors for biomass synthesis necessary for plant growth. The dynamic behavior and yield of the CBC depend on the environmental conditions and regulation of the cellular state. Accurate quantitative models hold the promise of identifying the key determinants of the tightly regulated CBC function and their effects on the responses in future climates. We provide an integrative analysis of the largest compendium of existing models for photosynthetic processes. Based on the proposed ranking, our framework facilitates the discovery of best-performing models with regard to metabolomics data and of candidates for metabolic engineering.
Note: Model of the Calvin cycle and the related end-product pathway to starch synthesis by Poolman et al. (2000, DOI:10.1093/jexbot/51.suppl_1.319). The parameter values are widely taken from Pettersson and Ryde-Pettersson (1988, DOI:10.1111/j.1432-1033.1988.tb14242.x) and Poolman (1999, [click here for PDF]). The initial metabolite values are chosen from the data set of Zhu et al. (2007, DOI:10.1104/pp.107.103713). A detailed description of all modifications is given in the model described by Arnold and Nikoloski (2011, PMID:22001849.

Compartments: chloroplast (size 1); cytosol (size 1)

Species
- RuBP [chloroplast]: initial 2; CHEBI:16710
- PGA [chloroplast]: initial 2.4; CHEBI:17050
- DPGA [chloroplast]: initial 0.0011; CHEBI:22902
- GAP [chloroplast]: initial 0.02; CHEBI:17138
- DHAP [chloroplast]: initial 0.48; CHEBI:16108; PubChem 668
- FBP [chloroplast]: initial 0.67; CHEBI:16905
- F6P [chloroplast]: initial 0.640764; CHEBI:15946
- E4P [chloroplast]: initial 0.05; PubChem 122357
- SBP [chloroplast]: initial 0.3; CHEBI:17969
- S7P [chloroplast]: initial 2; CHEBI:15721
- X5P [chloroplast]: initial 0.0747384; CHEBI:16332
- R5P [chloroplast]: initial 0.125187; CHEBI:17797
- Ru5P [chloroplast]: initial 0.0500747; CHEBI:17363
- G6P [chloroplast]: initial 1.47376; PubChem 439958
- G1P [chloroplast]: initial 0.085478; PubChem 65533
- ATP [chloroplast]: initial 0.68; CHEBI:15422
- ADP [chloroplast]: initial 0.82; fixed; CHEBI:16761
- NADPH [chloroplast]: initial 0.21; fixed; CHEBI:16474
- NADP [chloroplast]: initial 0.29; fixed; CHEBI:25523
- H [chloroplast]: initial 1.25893e-05; fixed; CHEBI:15378
- Pi [chloroplast]: initial 0.9778; fixed; CHEBI:43474
- Pext [cytosol]: initial 0.5; fixed; CHEBI:43474

Reactions
1. RuBisCo: RuBP [chloroplast] => 2 PGA [chloroplast]
   modifiers: PGA [chloroplast], FBP [chloroplast] (lowers the rate), SBP [chloroplast] (lowers the rate), Pi [chloroplast] (lowers the rate), NADPH [chloroplast] (lowers the rate)
   rate = chloroplast * function_1(Vm, RuBP, K, PGA, KR1, FBP, KR2, SBP, KR3, Pi, KR4, NADPH, KR5)
   with Vm = 340, K = 0.02, KR1 = 0.84, KR2 = 0.04, KR3 = 0.0075, KR4 = 0.9, KR5 = 0.07
2. PGA kinase: PGA [chloroplast] + ATP [chloroplast] <=> DPGA [chloroplast] + ADP [chloroplast]
   rate = chloroplast * (k1 * PGA * ATP - k2 * DPGA * ADP)
   with k1 = 5e+08, k2 = 1.6129e+12
3. GAP dehydrogenase: DPGA [chloroplast] + NADPH [chloroplast] + H [chloroplast] <=> GAP [chloroplast] + NADP [chloroplast] + Pi [chloroplast]
   rate = chloroplast * (k1 * DPGA * NADPH * H - k2 * GAP * NADP * Pi)
   with k1 = 5e+08, k2 = 31.25
4. TP isomerase: GAP [chloroplast] <=> DHAP [chloroplast]
   rate = chloroplast * (k1 * GAP - k2 * DHAP)
   with k1 = 5e+08, k2 = 2.2727e+07
5. FBP aldolase: DHAP [chloroplast] + GAP [chloroplast] <=> FBP [chloroplast]
   rate = chloroplast * (k1 * DHAP * GAP - k2 * FBP)
   with k1 = 5e+08, k2 = 7.0423e+07
6. FBP ase: FBP [chloroplast] => F6P [chloroplast] + Pi [chloroplast]
   modifiers: F6P [chloroplast], Pi [chloroplast]
   rate = chloroplast * function_2(Vm, FBP, K, F6P, KR1, Pi, KR2)
   with Vm = 200, K = 0.03, KR1 = 0.7, KR2 = 12
7. F6P transketolase: GAP [chloroplast] + F6P [chloroplast] <=> X5P [chloroplast] + E4P [chloroplast]
   rate = chloroplast * (k1 * GAP * F6P - k2 * X5P * E4P)
   with k1 = 5e+08, k2 = 5.9524e+09
8. SBP aldolase: DHAP [chloroplast] + E4P [chloroplast] <=> SBP [chloroplast]
   rate = chloroplast * (k1 * DHAP * E4P - k2 * SBP)
   with k1 = 5e+08, k2 = 3.84615e+07
9. SBP ase: SBP [chloroplast] => S7P [chloroplast] + Pi [chloroplast]
   modifier: Pi [chloroplast]
   rate = chloroplast * function_3(Vm, SBP, K, Pi, KR1)
   with Vm = 40, K = 0.02, KR1 = 12
10. S7P transketolase: GAP [chloroplast] + S7P [chloroplast] <=> X5P [chloroplast] + R5P [chloroplast]
   rate = chloroplast * (k1 * GAP * S7P - k2 * X5P * R5P)
   with k1 = 5e+08, k2 = 5.8824e+08
11. R5P isomerase: R5P [chloroplast] <=> Ru5P [chloroplast]
   rate = chloroplast * (k1 * R5P - k2 * Ru5P)
   with k1 = 5e+08, k2 = 1.25e+09
12. Ru5P epimerase: X5P [chloroplast] <=> Ru5P [chloroplast]
   rate = chloroplast * (k1 * X5P - k2 * Ru5P)
   with k1 = 5e+08, k2 = 7.46269e+08
13. Ru5P kinase: Ru5P [chloroplast] + ATP [chloroplast] => RuBP [chloroplast] + ADP [chloroplast]
   modifiers: PGA [chloroplast] (lowers the rate), RuBP [chloroplast], Pi [chloroplast] (lowers the rate), ADP [chloroplast]
   rate = chloroplast * function_4(Vm, Ru5P, ATP, K1, PGA, KR1, RuBP, KR2, Pi, KR3, ADP, KR41, K2, KR42)
   with Vm = 1000, K1 = 0.05, KR1 = 2, KR2 = 0.7, KR3 = 4, KR41 = 2.5, K2 = 0.05, KR42 = 0.4
14. PG isomerase: F6P [chloroplast] <=> G6P [chloroplast]
   rate = chloroplast * (k1 * F6P - k2 * G6P)
   with k1 = 5e+08, k2 = 2.174e+08
15. PG mutase: G6P [chloroplast] <=> G1P [chloroplast]
   rate = chloroplast * (k1 * G6P - k2 * G1P)
   with k1 = 5e+08, k2 = 8.621e+09
16. starch synthase: G1P [chloroplast] + ATP [chloroplast] => (nothing)
   modifiers: ADP [chloroplast] (lowers the rate), Pi [chloroplast] (lowers the rate), PGA [chloroplast], F6P [chloroplast] (raises the rate), FBP [chloroplast] (raises the rate)
   rate = chloroplast * function_5(Vm, G1P, ATP, K1, K2, ADP, KR1, Pi, KA1, PGA, KA2, F6P, KA3, FBP)
   with Vm = 40, K1 = 0.08, K2 = 0.08, KR1 = 10, KA1 = 0.1, KA2 = 0.02, KA3 = 0.02
   changed velocity in accordance with the authors: (...)/(G1P+Km1)((1+[ADP]/Ki)([ATP]+Km2*(...)))
17. starch phosphorylase: Pi [chloroplast] => G1P [chloroplast]
   modifier: G1P [chloroplast]
   rate = chloroplast * function_3(Vm, Pi, K, G1P, KR1)
   with Vm = 40, K = 0.1, KR1 = 0.05
   Poolman (1999)
18. ATP synthetase: ADP [chloroplast] + Pi [chloroplast] => ATP [chloroplast]
   rate = chloroplast * function_6(Vm, ADP, Pi, K1, K2)
   with Vm = 350, K1 = 0.014, K2 = 0.3
19. TPT - PGA: PGA [chloroplast] => (nothing)
   modifiers: Pext [cytosol] (raises the rate), Pi [chloroplast] (lowers the rate), GAP [chloroplast] (lowers the rate), DHAP [chloroplast] (lowers the rate)
   rate = chloroplast * function_7(Vm, PGA, KA, Pext, K, Pi, KR1, GAP, KR2, DHAP, KR3)
   with Vm = 250, KA = 0.74, K = 0.25, KR1 = 0.63, KR2 = 0.075, KR3 = 0.077
20. TPT - GAP: GAP [chloroplast] => (nothing)
   modifiers: Pext [cytosol] (raises the rate), Pi [chloroplast] (lowers the rate), PGA [chloroplast] (lowers the rate), DHAP [chloroplast] (lowers the rate)
   rate = chloroplast * function_7(Vm, GAP, KA, Pext, K, Pi, KR1, PGA, KR2, DHAP, KR3)
   with Vm = 250, KA = 0.74, K = 0.075, KR1 = 0.63, KR2 = 0.25, KR3 = 0.077
21. TPT - DHAP: DHAP [chloroplast] => (nothing)
   modifiers: Pext [cytosol] (raises the rate), Pi [chloroplast] (lowers the rate), PGA [chloroplast] (lowers the rate), GAP [chloroplast] (lowers the rate)
   rate = chloroplast * function_7(Vm, DHAP, KA, Pext, K, Pi, KR1, PGA, KR2, GAP, KR3)
   with Vm = 250, KA = 0.74, K = 0.077, KR1 = 0.63, KR2 = 0.25, KR3 = 0.075

Rules and equations
- Pi = 15 - 2 * (RuBP + DPGA + FBP + SBP) - (PGA + GAP + DHAP + F6P + E4P + S7P + X5P + R5P + Ru5P + G6P + G1P + ATP)
- ADP = 1.5 - ATP

Functions
- function_2(Vm, S, K, R1, KR1, R2, KR2) = Vm * S / (S + K * (1 + R1 / KR1 + R2 / KR2))
- function_7(Vm, S, KA, A, K, R1, KR1, R2, KR2, R3, KR3) = Vm * S / (S * (1 + KA / A) + K * (1 + (1 + KA / A) * (R1 / KR1 + R2 / KR2 + R3 / KR3)))
- function_4(Vm, S1, S2, K1, R1, KR1, R2, KR2, R3, KR3, R4, KR41, K2, KR42) = Vm * S1 * S2 / ((S1 + K1 * (1 + R1 / KR1 + R2 / KR2 + R3 / KR3)) * (S2 * (1 + R4 / KR41) + K2 * (1 + R4 / KR42)))
- function_6(Vm, s1, s2, K1, K2) = Vm * s1 * s2 / ((s1 + K1) * (s2 + K2))
- function_1(Vm, S, K, R1, KR1, R2, KR2, R3, KR3, R4, KR4, R5, KR5) = Vm * S / (S + K * (1 + R1 / KR1 + R2 / KR2 + R3 / KR3 + R4 / KR4 + R5 / KR5))
- function_3(Vm, S, K, R1, KR1) = Vm * S / (S + K * (1 + R1 / KR1))
- function_5(Vm, S1, S2, K1, K2, R1, KR1, R2, KA1, A1, KA2, A2, KA3, A3) = Vm * S1 * S2 / ((S1 + K1) * (1 + R1 / KR1) * (S2 + K2 * (1 + K2 * R2 / (KA1 * A1 + KA2 * A2 + KA3 * A3))))